Reaction: Cytochrome c3 + Thiosulfate <-> Hydrogen sulfide + Reduced cytochrome c3 + Sulfite (SABIO-RK)